Possible Homo sapiens genes, matched automatically to the figure's text: EGFR, EGF, STAT3, E2F1, CCND1

Caption: Cytoplasmic/traditional and nuclear modes of the EGFR signalling pathway. The EGFR signalling pathway exerts its biological effects via two major modes of actions, namely, cytoplasmic/traditional (A) and nuclear (B) modes. (A) The cytoplasmic EGFR pathway is consisted of four major modules: PLC-γ-CaMK/PKC, Ras-Raf-MAPK, PI-3K-Akt-GSK and STATs. Activation of these signalling modules often leads to tumorigenesis, tumour proliferation, metastasis, chemoresistance and radioresistance. (B) The nuclear EGFR pathway can be initiated by ligand binding and exposure to vitamin D, radiation, cisplatin, heat and H2O2. Following nuclear translocalization, nuclear EGFR interacts with DNA-binding transcription factors, E2F1 and STAT3, and activates expression of B-Myb and iNOS, respectively. Nuclear EGFR also upregulates cyclin D1 gene expression. Increased expression of cyclin D1 and B-Myb contributes to accelerated G1/S cell cycle progression and, on the other hand, elevated iNOS is associated with tumour proliferation and metastasis. Upon DNA damage and oxidative/heat stress, EGFR enters the cell nucleus and interacts with DNA-PK, leading to DNA repair and radioresistance.
Paper: Nuclear EGFR signalling network in cancers: linking EGFR pathway to cell cycle progression, nitric oxide pathway and patient survival. H-W Lo, et al. Br J Cancer. 2006 Jan 30;94(2):184-188. PMC2361115, Figure 1
Pathway figure: Cytoplasmic/traditional and nuclear modes of the EGFR signalling pathway
